Text mining of the figure suggests these Homo sapiens genes: PRKAR2B, PRKAR1B, PRKACG, PRKAR1A, PRKAR2A, PRKACA, PRKACB

Caption: Stimulation of serotonin receptors potentially activates the secondary messenger, cAMP, and subsequently stimulates the PKA-mediated pathway in AD.
Paper: Neurotransmitter receptors and cognitive dysfunction in Alzheimer’s disease and Parkinson’s disease. Yunqi Xu, et al. Prog Neurobiol. ;97(1):1-13. PMC3371373, F1
Pathway figure: Neurotransmitter receptors and cognitive dysfunction in Alzheimer’s disease and Parkinson’s disease
